Compound: Proansamycin X
KEGG compound C12176

[Properties]
- Formula: C35H47NO10
- Exact mass: 641.3200
- Mol weight: 641.75

[Reactions]
- Proansamycin X <=> Protorifamycin I (R06597)
- Proansamycin X <=> 34a-Deoxy-rifamycin W (R06599)

[Pathways]
- Biosynthesis of ansamycins (map01051)
- Biosynthesis of secondary metabolites (map01110)

[Classification]
- Lipids > PK  Polyketides > PK05 Ansamycins and related polyketides

[Cross-references]
- CAS: 246255-43-6
- PubChem: 14322
- ChEBI: 71970
- LIPIDMAPS: LMPK05000006
- J-GLOBAL: J1.762.784H
